Pathway figure: Differential expression of mRNA and proteins encoding factors in the Notch signaling pathway
Paper: Maternal Undernourished Fetal Kidneys Exhibit Differential Regulation of Nephrogenic Genes Including Downregulation of the Notch Signaling Pathway. Thomas R. Magee, et al. Reprod Sci. 2011 Jun;18(6):563-576. PMC3343135, Figure 2
Candidate Homo sapiens genes, from OCR of the figure and alias matching: NUMB, HEY1, NCSTN

Caption: Differential expression of mRNA and proteins encoding factors in the Notch signaling pathway. Arrow direction indicates up or downregulation detected by DNA microarray (open arrows) or by Western blotting (filled arrows). Diagram is a modification of the Kyoto Encyclopedia of Genes and Genome (KEGG) based Notch pathway.
